Organism: Pseudomonas putida (strain ATCC 700007 / DSM 6899 / JCM 31910 / BCRC 17059 / LMG 24140 / F1)

Member: Glutarate 2-hydroxylase, gene glaH (Pput_2782), UniProt A5W454, EC 1.14.11.64
  glutarate + 2-oxoglutarate + O2 => (S)-2-hydroxyglutarate + succinate + CO2 [RHEA:13821]
  Cofactors: Fe(2+)
  Function: Acts as an alpha-ketoglutarate-dependent dioxygenase catalyzing hydroxylation of glutarate (GA) to L-2-hydroxyglutarate (L2HG). Functions in a L-lysine degradation pathway that proceeds via cadaverine, glutarate and L-2-hydroxyglutarate.
  Evidence for the pathway: by sequence model

Pathway: Amino-acid degradation in Pseudomonas putida (strain ATCC 700007 / DSM 6899 / JCM 31910 / BCRC 17059 / LMG 24140 / F1).
